RGPD2 (Homo sapiens): relations recorded in Comparative Toxicogenomics Database

RGPD2 is affected by Arsenic [PMID 25304211]; S-(1,2-dichlorovinyl)-L-cysteine [PMID 35811015]; lipopolysaccharide [PMID 35811015].